Caption: (A) Five examples of metazoan steroidogenic pathways. Some reactions are detailed to explain the character-coding procedure. Some pathways share identical reactions, defined here as type I homologies (hI, in red), such as side-chain cleavage of cholesterol to pregnenolone (reaction 31, in red) in the synthesis of estradiol and estrone (C-to-E1 and C-to-E2 pathways) or dehydrogenation of cholesterol to 7-dehydroxycholesterol (reaction 58, in red) in the C-to-ECDY and C-to-DELTA7 pathways. Some pathways also share similar reactions, defined as type II homologies (hII), with various degrees of similarity. Type IIa homologies (hIIa) describe the same chemical modification at the same place on two different substrates, such as aromatization (character 134, in blue) on androstenedione in the C-to-E1 pathway (reaction 54) or testosterone in the C-to-E2 pathway (reaction 55). Type IIc homologies (hIIc) describe the same chemical modification at different places on two different substrates, such as hydroxylation (character 147, in green) on carbon 25 from cholesterol (reaction 94) in the C-to-CHENO pathway or hydroxylation on carbon 20 from ecdysone in the C-to-ECDY pathway. C. elegans, Caenorhabditis elegans. (B) Extract of the data matrix corresponding to the pathways and steps described above. The presence or absence of characters is coded by 1 and 0, respectively (see complete matrix in fig. S1). (C) Nomenclature of carbon numbers and rings on the sterol skeleton.
Paper: Origin of an ancient hormone/receptor couple revealed by resurrection of an ancestral estrogen. Gabriel V. Markov, et al. Sci Adv. 2017 Mar;3(3):e1601778. PMC5375646, F2
Pathway figure: Origin of an ancient hormone/receptor couple revealed by resurrection of an ancestral estrogen
